Organism: Pseudomonas aeruginosa PAO1
Location: Cytoplasmic
General function: Involved in nucleic acid binding
Specific function: S-adenosyl-L-methionine + DNA adenine = S- adenosyl-L-homocysteine + DNA 6-methylaminopurine

## Reactions
S-Adenosylmethionine + DNA adenine <=> S-Adenosylhomocysteine + DNA 6-methylaminopurine
S-Adenosylmethionine + a [protein]-L-glutamine => Hydrogen ion + S-Adenosylhomocysteine + a [protein]-N5-methyl-L-glutamine

## Metabolites
Hydrogen ion; S-Adenosylhomocysteine; S-Adenosylmethionine

## Gene Ontology
Component: cell part; intracellular
Function: binding; catalytic activity; methyltransferase activity; nucleic acid binding; protein methyltransferase activity; S-adenosylmethionine-dependent methyltransferase activity; site-specific DNA-methyltransferase (adenine-specific) activity; transferase activity; transferase activity, transferring one-carbon groups
Process: cellular macromolecule metabolic process; cellular metabolic process; DNA alkylation; DNA metabolic process; DNA methylation; DNA modification; macromolecule metabolic process; macromolecule modification; metabolic process; methylation; one-carbon metabolic process; post-translational protein modification; protein amino acid alkylation; protein amino acid methylation; protein modification process

Protein: Uncharacterized adenine-specific methylase yfcB (yfcB, PA1678)